MNXR132546: unspecific monooxygenase

Reaction: Fenthion-sulfoxide (MNXM164767) + NADP(+) (MNXM5) + H2O (WATER) = fenthion (MNXM17632) + H(+) (MNXM1) + O2 (MNXM735438) + NADPH (MNXM738702)
Mass and charge balanced.
EC numbers: 1.14.14.1 (unspecific monooxygenase)

The same reaction in each source database:
- SABIO-RK 14019: H+ + NADPH + O2 + Fenthion = H2O + NADP+ + Fenthion-sulfoxide
